Carotenoid biosynthetic pathway
Mutational and Functional Analysis of the β-Carotene Ketolase Involved in the Production of Canthaxanthin and Astaxanthin. Rick W. Ye, et al. Appl Environ Microbiol. 2006 Sep;72(9):5829-5837. PMC1563626, F1
